Arabidopsis thaliana: enzymatic reactions outside pathways, EC 3.5

Source: AraCyc

Reactions:
- a mercapturate + H2O <=> an L-cysteine-S-conjugate + acetate (EC 3.5.1.14, 3.5.1.114; RXN-13684)
   enzyme: aminoacylase, encoded by AT1G44820.1, AT4G38220.2, AT1G44180.1; evidence: computational
- a sphingosine ceramide + H2O <=> sphingosine + a fatty acid (EC 3.5.1.23; CERAMIDASE-RXN)
   enzyme: ceramidase, encoded by AT4G22330.1, AT2G38010.2, AT5G58980.1; evidence: computational
   enzyme: N-acylsphingosine amidohydrolase, encoded by AT1G07380.2; evidence: computational
- H2O + a β-lactam <=> a substituted β-amino acid (EC 3.5.2.6; BETA-LACTAMASE-RXN)
   enzyme: β-lactamase, encoded by AT5G63420.1; evidence: computational
- a monoamide of a dicarboxylate + H2O <=> ammonium + a dicarboxylate (EC 3.5.1.3; OMEGA-AMIDASE-RXN)
   enzyme: ω-amidase, encoded by AT5G12040.1; evidence: computational
- H+ + (Z)-3-ureidoacrylate peracid + H2O => (Z)-3-peroxyaminoacrylate + ammonium + CO2 (EC 3.5.1.110; RXN-12894)
   enzyme: AT3G16190.1, encoded by AT3G16190.1; evidence: computational
- N-formylkynurenine + H2O <=> L-kynurenine + formate + H+ (EC 3.5.1.9; ARYLFORMAMIDASE-RXN)
   enzyme: arylformamidase, encoded by AT4G34180.1, AT4G35220.1, AT1G44542.1; evidence: computational
- a nitrile + 2 H2O <=> a carboxylate + ammonium (EC 3.5.5.1; 3.5.5.1-RXN)
   enzyme: nitrilase, encoded by AT4G08790.1, NIT2 (AT3G44300.1), NIT1 (AT3G44310.1), NIT3 (AT3G44320.1); evidence: computational
   enzyme: nitrilase, encoded by NIT4 (AT5G22300.1); evidence: experimental, PMID 11060302
- ADP + H2O + H+ <=> IDP + ammonium (EC 3.5.4.17; ADP-DEAMINASE-RXN)
   enzyme: adenosine-phosphate deaminase, encoded by AT2G38280.1; evidence: computational
- ATP + H2O + H+ <=> ammonium + ITP (EC 3.5.4.17, 3.5.4.18; ATP-DEAMINASE-RXN)
   enzyme: adenosine-phosphate deaminase, encoded by AT2G38280.1; evidence: computational
- a 10-formyltetrahydrofolate + H2O <=> a tetrahydrofolate + formate + H+ (EC 3.5.1.10; FORMYLTHFDEFORMYL-RXN)
   enzyme: formyltetrahydrofolate deformylase, encoded by AT5G47435.1, AT4G17360.1; evidence: computational
- an N-(long-chain-acyl)ethanolamine + H2O <=> a long-chain fatty acid + ethanolamine (EC 3.5.1.60; 3.5.1.60-RXN)
   enzyme: N-(long-chain-acyl)ethanolamine deacylase, encoded by AT5G64440.1; evidence: experimental, PMID 16880402
- an N-acylated aliphatic-L-amino acid + H2O <=> a carboxylate + an aliphatic L-amino acid (EC 3.5.1.14; AMINOACYLASE-RXN)
   enzyme: aminoacylase, encoded by AT4G38220.2, AT1G44180.1, AT1G44820.1; evidence: computational
- a 6-(N-acetyl-α-D-glucosaminyl)-1-phosphatidyl-1D-myo-inositol + H2O <=> acetate + 6-(α-D-glucosaminyl)-1-phosphatidyl-1D-myo-inositol (EC 3.5.1.89; 3.1.1.69-RXN)
   enzyme: N-acetylglucosaminylphosphatidylinositol deacetylase<p, encoded by AT2G27340.2, AT3G58130.1; evidence: computational
- linuron + H2O <=> N,O-dimethylhydroxylamine + CO2 + 3,4-dichloroaniline (EC 3.5.1; RXN-15526)
   enzyme: linuron hydrolase, encoded by AT3G55850.5; evidence: computational
- H+ + (Z)-2-methylureidoacrylate peracid + H2O => (Z)-2-methyl-peroxyaminoacrylate + ammonium + CO2 (EC 3.5.1.110; RXN-12895)
   enzyme: AT3G16190.1, encoded by AT3G16190.1; evidence: computational
- H2O + p-aminobenzoyl glutamate <=> 4-aminobenzoate + L-glutamate (EC 3.5.1; RXN0-5040)
   enzyme: p-aminobenzoylglutamate hydrolase, gene not recorded; Km p-aminobenzoyl glutamate 370 µM; evidence: experimental, PMID 17698154
- 4-(γ-L-glutamylamino)butanoate + H2O <=> L-glutamate + 4-aminobutanoate (EC 3.5.1.94; RXN0-3942)
   enzyme: γ-glutamyl-γ-aminobutyrate hydrolase, encoded by AT5G38200.1, AT1G15040.1, AT1G66860.1; evidence: computational
- H+ + H2O + adenosine <=> ammonium + inosine (EC 3.5.4.4; ADENODEAMIN-RXN)
   enzyme: adenosine deaminase, encoded by AT4G04880.2; evidence: computational
- H2O + formamide <=> ammonium + formate (EC 3.5.1.49; FORMAMIDASE-RXN)
   enzyme: formamidase, encoded by AT4G37560.1, AT4G37550.5; evidence: computational
- H2O + a monocarboxylic acid amide <=> a monocarboxylate + ammonium (EC 3.5.1.4; AMIDASE-RXN)
   enzyme: Amidase, encoded by AT3G17970.1, AT5G09420.1; evidence: computational
   enzyme: amidase, encoded by AT1G08980.1; evidence: computational, experimental, PMID 17555521
- oleamide + H2O <=> oleate + ammonium (EC 3.5.1.99; RXN-10756)
   enzyme: fatty acid amide hydrolase, encoded by AT5G64440.1; evidence: computational
- aminomethylpyrimidine + H2O => 4-amino-2-methyl-5-pyrimidinemethanol + ammonium (EC 3.5.99.2; RXN-12613)
   enzyme: thiaminase<p, encoded by AT5G32470.1; evidence: computational
- H2O + 1-aminocyclopropane-1-carboxylate => ammonium + 2-oxobutanoate (EC 3.5.99.7; 4.1.99.4-RXN)
   enzyme: 1-aminocyclopropane-1-carboxylate deaminase, encoded by AT1G48420.1; evidence: computational
- a [protein]-N4-(N-acetyl-β-D-glucosaminyl)-L-asparagine + H2O <=> N-acetyl-β-glucosaminylamine + a [protein]-L-aspartate + H+ (EC 3.5.1.52; 3.5.1.52-RXN)
   enzyme: peptide-N4-(N-acetyl-β-glucosaminyl)asparagine amidase, encoded by AT3G14920.1, AT4G29670.2, AT5G06690.2, AT5G35690.1, AT5G05480.1, AT1G07700.3, AT4G26160.1; evidence: computational
   enzyme: peptide-N4-(N-acetyl-beta-glucosaminyl)asparagine amidase, encoded by AT5G49570.1; evidence: experimental, PMID 17666024
- N4-(β-N-acetyl-D-glucosaminyl)-L-asparagine + H2O <=> H+ + N-acetyl-β-glucosaminylamine + L-aspartate (EC 3.5.1.26; 3.5.1.26-RXN)
   enzyme: N4-(β-N-acetylglucosaminyl)-L-asparaginase, encoded by AT5G61540.1; evidence: computational
- anandamide + H2O => arachidonate + ethanolamine (EC 3.5.1.99; RXN6666-2)
   enzyme: fatty acid amide hydrolase, encoded by AT5G64440.1; evidence: computational
- H+ + dCMP + H2O <=> ammonium + dUMP (EC 3.5.4.12; DCMP-DEAMINASE-RXN)
   enzyme: dCMP deaminase, encoded by AT3G48540.1; evidence: computational
